Pathway figure: Osteocytes regulate brain function
Paper: Bone-Derived Factors: Regulating Brain and Treating Alzheimer’s Disease. Qiao Guan, et al. Biology (Basel). 2025 Sep;14(9). PMC12467821, F5
Possible Homo sapiens genes, matched automatically to the figure's text: FGF23, MT-CO2, NPY, KL

Caption: Osteocytes regulate brain function. Osteocytes participate in brain regulation through the involvement of RANKL, FGF23, and OC-young-EVs. Firstly, RANKL and RANK combine to activate brain regions involved in thermoregulation and induce fever through the COX2-PGE2/EP3R pathway. Secondly, the RANKL and RANK combine to inhibit the neurite outgrowth of superior cervical ganglion neurons promoted by NGF. RANKL-RANK-OPG then attenuates microglial/macrophage-derived inflammatory responses in ischemic brain tissue while participating in microglial activation. In addition, RANKL could directly reduce food intake in mice through the hypothalamic neuropeptide Y (NPY)/CART pathway. FGF23 also regulates the brain through various mechanisms. FGF23 inhibits inflammatory responses through the KL-FGF23-VD pathway. FGF23 enhances hippocampal function by increasing the number of neurites and reducing dendrites. In addition, OCyoung-EVs reduced cell apoptosis and promoted neuronal survival in APP/PS1 mice. The green arrow indicates promotion, while the red arrow indicates inhibition
